Reaction: CO2 + 5,6-Dihydroxyindole <-> 2-Carboxy-2,3-dihydro-5,6-dihydroxyindole (SABIO-RK)